SEED subsystem: Proline Synthesis

This universal pathway is found in organisms ranging from bacteria to H. sapiens.
However, the first reaction (conversion of 2-oxoglutarate to glutamate) is catalyzed by different enzymes in different organisms.
In mammals, this reaction occurs in the mitochondrial matrix by an NAD(P)+-dependent glutamate dehydrogenase (EC 1.4.1.3). Glutamate is then transported to the cytoplasm, where the rest of the reactions occur.

In bacteria, the first step is catalyzed by a NADP+-dependent enzyme (EC 1.4.1.4).

Net Reaction Equation: glutamate + ATP + 2 NADPH = L-proline + 2 NADP+ + Pi

gdhA and proB enzymes form a complex necessary for the activity of the first enzyme -glutamate dehydrogenase

Variant Codes:

1 = pathway of Proline Synthesis (from L-glutamate) is complete


-1 = no proABC homologs can be asserted in an organism




ScenarioInput CompoundsOutput CompoundsPaint on MapStatus in 240292.3



Arginine and proline metabolism (link to KEGG)Reactions not in Maps 
ReactionReactantsProductsIn ScenariosIn Organism